Pathway: ppGpp biosynthesis
Organism: Mycobacterium bovis (strain ATCC BAA-935 / AF2122/97)

Class: Purine metabolism

Sub-pathway: ppGpp from GTP
Step 1 of 2: Probable GTP pyrophosphokinase, gene relA (BQ2027_MB2614C), UniProt P66015, EC 2.7.6.5
  GTP + ATP = guanosine 3'-diphosphate 5'-triphosphate + AMP [RHEA:22088]
